Curated chemical-gene interactions, Comparative Toxicogenomics Database
Organism: organism not stated

The compound results in decreased activity of protein:
- ERBB2 (PMID 19352663)

Compound: GW2974 (MeSH C506645)
